Pathway figure: Fatty Acids from Membrane Lipids Become Incorporated into Lipid Bodies during Myxococcus xanthus Differentiation
Paper: Fatty Acids from Membrane Lipids Become Incorporated into Lipid Bodies during Myxococcus xanthus Differentiation. Swapna Bhat, et al. PLoS One. 2014;9(6):e99622. PMC4048283, Figure 2
Candidate Homo sapiens genes, from OCR of the figure and alias matching: CTRC, ELANE, GPR3, CELA3B, CELA1, PRTN3, CELA3A, AZU1, NDUFAB1, CELA2B, MCAT, ACACB, CELA2A

Caption: The pathway information and gene annotations were obtained from the Kyoto Encyclopedia of Genes and Genomes (KEGG) pathway database. Genes that are down-regulated (≥1.5 fold), up-regulated (≥1.5 fold) or unchanged during development are shown in green, red, and black, respectively. Blue denotes genes that were not on the microarray. A dashed arrow between two compound names implies that the two names represent the same compound in different stages of polymerization or depolymerization.
